# Module M20.20: sulfate assimilation

Organism: Pseudomonas aeruginosa PAO1
Source: Abasy Atlas
Method: natural decomposition of the regulatory network into locally independent modules

Genes:
- cysB: transcriptional regulator CysB
- cysH: phosphoadenosine phosphosulfate reductase
- msuC: FMNH2-dependent monooxygenase
- msuD: methanesulfonate sulfonatase MsuD
- msuE: NADH-dependent FMN reductase MsuE

Enriched processes: sulfate assimilation (GO:0000103, q = 3.8e-02); cysteine biosynthetic process (GO:0019344, q = 5.4e-05); hydrogen sulfide biosynthetic process (GO:0070814, q = 3.8e-02)
